Hh-Wg-Egfr-20May (GINsim logical model, repository ozlembahar/devo-logic)


Species
- Wg: levels 0-1; fixed
- Hh: levels 0-1; fixed
- Patched: symbol Ptc; levels 0-1. In the embryo, the distribution of Hh is regulated by the receptor Patched (Ptc).  In the absence of Hh binding, Ptc suppresses the function of Smoothened (Smo) (Taipale et al., 2002).  ﻿Although Ptc represses gsb expression in row 4 cells, this regulatory interaction is absent in row 5 cells and both genes are expressed.  ﻿Although Ptc represses gsbexpression in row 4 cells, this regulatory interaction is absent in row 5 cells and both genes are expressed (Fig. 4). The ability of cells in row 5 to express gsb, in spite of the presence of Ptc, enables these cells to assume row 5 rather than ro
- Smo: levels 0-1
- Pka: levels 0-1
- Ci: symbol Ci_act; levels 0-1. Cubitus interruptus (Ci) is the downstream transcription factor of Hh signalling (Hosono et al., 2003).  Ci exists in an activatory and an inhbitory forms.  Th node Ci here represents the activatory form. Hh signalling prmotes promotes the development of VM and FB via Ci (Azpiazu et al., 1996 ; Reichmann et al.,1998).
- wg: levels 0-1
- Ci: symbol Ci_rep; levels 0-1. Cubitus interruptus (Ci) is the downstream transcription factor of Hh signalling (Hosono et al., 2003).  Ci exists in an activatory and an inhbitory forms.  Th node Ci here represents the activatory form. Hh signalling prmotes promotes the development of VM and FB via Ci (Azpiazu et al., 1996 ; Reichmann et al.,1998).
- Fz: levels 0-1
- en: levels 0-1
- hh: levels 0-1
- Spitz: symbol Spi; levels 0-1; fixed. The primary DER activating ligand is SPI (Spitz). SPI is responsible for DER activation in most tissues.  SPI is produced as an inactive membrane precursor and is ubiquitously expressed. The active secreted form of Spitz is produced by tightly regulated cleavage of the membrane-bound precursor.Even when expressed at high levels, the precursor form is inactive. The spatial and temporal pattern of DER activation thus depends on the regulated processing of SPI. SPI precursor is normally retained in the endoplasmic reticulum, before trafficking from the endoplasmic reticulum to the Golgi compartme
- Aos: levels 0-1; fixed
- Epidermal growth factor receptor: symbol Egfr; levels 0-1. DER (Drosophila Epidermal growth factor Receptor homolog), has been shown to fulfill multiple roles during  development. In the embryo, it plays a role in the establishment of ventral ectodermal fates and differentiation of the midline glial cells (Raz and Shilo, 1991, 1992), Malpighian tubule development (Baumann and Skaer, 1993), germ-band retraction, and head development (Schejter and Shilo, 1989; Clifford and Schiipbach 1990).  During imaginal disc development, DER was shown to be essential for the proliferation of disc cells (Clifford and  Schfpbach, 1990), vein and bristle formation in t
- Rolled or MAPK, dpERK: symbol Rl; levels 0-1. Rolled (RL) is essential to the proper functioning of the RAS signalling pathway. After phosphorylation by  DSOR1 and translocation in the nucleus, RL phosphorylates PNT, enabling it to activate pathway target genes.   Cells with a loss of function in rolled, as expected, produce the same cell-death phenotype as seen in an EGF loss of function [43]
- Pointed: symbol Pnt; levels 0-1
- pGro: levels 0-1
- Gro: levels 0-1
- vnd: levels 0-1. ﻿We find that in vnd embryos, intermediate column markers are ectopically expressed in the ventral column. Ind is detected in both ventral and intermediate column neuroectoderm (Fig. 3B; Table 1) and neuroblasts (Fig. 3E; Table 1), although because some ventral neuroblasts do not form in vnd embryos, the intermediate column neu- roblasts often shift to a more ventral position (Fig. 3E). The intermediate column marker Huckebein is also de- tected in both the ventral and intermediate columns of row 3 neuroectoderm (Fig. 3H; Table 1) and neuroblasts (13% in the ventral column; n = 311 hemisegment
- ind: levels 0-1
- msh: levels 0-1. ﻿where the msh domain is patterned due to repression of dpp  ﻿Strong repression of ind in dorsal neuro- ectodermal cells near the epidermal source of Dpp relieves Ind-dependent repression ofmsh in adorsal-most stripe ofneuroectodermal cells. Con- sistent with these genetic findings, biochemical studies have identified SEs mediating BMP re- pression in cis-regulatory modules (CRMs) of the msh versus ind genes. Mad/Med/Shn complexes bind with higher affinity to an SE site in the ind CRM than to those in the msh CRM (37). This difference in binding affinities is relevant in vivo because replacing
- Glial_cells: levels 0-1
- Proneural: levels 0-1

Logical rules
- Patched: level 1 if not Hh and not en; otherwise 0
   inputs: en (inhibits), Hh (inhibits)
   PMID 12192414
- Smo: level 1 if not Ptc; otherwise 0
   inputs: Patched (inhibits)
- Pka: level 1 if not Smo; otherwise 0
   inputs: Smo (inhibits)
- Ci (Ci_act): level 1 if Smo; otherwise 0
   inputs: Smo (activates)
   PMID 8985186, PMID 9435291
- wg: level 1 if Ci_act and not Ci_rep; otherwise 0
   inputs: Ci (Ci_rep) (inhibits), Ci (Ci_act) (activates)
- Ci (Ci_rep): level 1 if Pka; otherwise 0
   inputs: Pka (activates)
   PMID 8985186, PMID 9435291
- Fz: level 1 if Wg; otherwise 0
   inputs: Wg (activates)
- en: level 1 if Fz; otherwise 0
   inputs: Fz (activates)
- hh: level 1 if en and not Ci_rep; otherwise 0
   inputs: en (activates), Ci (Ci_rep) (inhibits)
- Epidermal growth factor receptor: level 1 if Spi and not Aos; otherwise 0
   inputs: Aos (inhibits), Spitz (activates)
   PMID 2515109, PMID 1820687, PMID 1576953, PMID 18369317
- Rolled or MAPK, dpERK: level 1 if Egfr; otherwise 0
   inputs: Epidermal growth factor receptor (activates)
   PMID 16600911
- Pointed: level 1 if Rl; otherwise 0
   inputs: Rolled or MAPK, dpERK (activates)
- pGro: level 1 if Rl or pGro; otherwise 0
   inputs: pGro (activates), Rolled or MAPK, dpERK (activates)
- Gro: level 1 if not pGro; otherwise 0
   inputs: pGro (inhibits)
- vnd: level 1 if Pnt and not ind; otherwise 0
   inputs: Pointed (activates), ind (inhibits)
- ind: level 1 if (not vnd and not Gro) or en; otherwise 0
   inputs: en (activates), Gro (inhibits), vnd (inhibits)
- msh: level 1 if not vnd and not ind; otherwise 0
   inputs: vnd (inhibits), ind (inhibits)
- Glial_cells: level 1 if msh and (en or wg); otherwise 0
   inputs: en (activates), wg (activates), msh (activates)
- Proneural: level 1 if (vnd or ind or msh) and (wg or en); otherwise 0
   inputs: en (activates), wg (activates), vnd (activates), ind (activates), msh (activates)